ModelSEED biochemistry: reactions without an EC number (Primary Database) (part 85 of 108)

21104 reactions.

7 H+ + 5 Malonyl-CoA + Donor-H2 <=> H2O + 5 CoA + 5 CO2 + 6-Hydroxymellein + Sulfur-Acceptors
  65248, rxn55820; Rhea 65248, 65249, 65250, 65251; not balanced as written (CI:-2)
Farnesyldiphosphate + 6-Hydroxymellein => PPi + verruculide C
  65252, rxn55821; Rhea 65252, 65253, 65254, 65255
O2 + 2 H+ + Donor-H2 + verruculide C <=> H2O + Sulfur-Acceptors + verruculide C epoxide
  65256, rxn55822; Rhea 65256, 65257, 65258, 65259; not balanced as written (CI:-2)
verruculide C epoxide => 3-hydroxypentacecilide A
  65260, rxn55823; Rhea 65260, 65261, 65262, 65263
Sulfur-Acceptors + 3-hydroxypentacecilide A <=> 2 H+ + Donor-H2 + chrodrimanin C
  65264, rxn55824; Rhea 65264, 65265, 65266, 65267; not balanced as written (CI:2)
NADPH + O2 + H+ + 3-hydroxypentacecilide A => H2O + NADP + chrodrimanin F
  65268, rxn55825; Rhea 65268, 65269, 65270, 65271
NADPH + O2 + H+ + chrodrimanin C => H2O + NADP + chrodrimanin H
  65272, rxn55826; Rhea 65272, 65273, 65274, 65275
O2 + Testosterone + reduced [NADPH--hemoprotein reductase] <=> H2O + H+ + 2alpha,17beta-dihydroxyandrost-4-en-3-one + oxidized [NADPH--hemoprotein reductase]
  65276, rxn55827; Rhea 65276, 65277, 65278, 65279; not balanced as written (CPDFORMERROR)
CMP-N-acetylneuraminate + 3-O-[alpha-Neu5Ac-(2->3)-beta-D-Gal-(1->3)-alpha-D-GalNAc]-L-Ser-[protein] <=> CMP + H+ + 3-O-{alpha-Neu5Ac-(2->3)-beta-D-Gal-(1->3)-[alpha-Neu5Ac-(2->6)]-alpha-D-GalNAc}-L-Ser-[protein]
  65280, rxn55828; Rhea 65280, 65281, 65282, 65283; not balanced as written (CPDFORMERROR)
CMP-N-acetylneuraminate + 3-O-[alpha-Neu5Ac-(2->3)-beta-D-Gal-(1->3)-alpha-D-GalNAc]-L-Thr-[protein] <=> CMP + H+ + 3-O-{alpha-Neu5Ac-(2->3)-beta-D-Gal-(1->3)-[alpha-Neu5Ac-(2->6)]-alpha-D-GalNAc}-L-Thr-[protein]
  65284, rxn55829; Rhea 65284, 65285, 65286, 65287; not balanced as written (CPDFORMERROR)
CMP-N-acetylneuraminate + N-acetyl-alpha-neuraminosyl-(2->3)-beta-D-galactosyl-(1->3)-N-acetyl-D-galactosamine <=> CMP + H+ + N-acetyl-alpha-neuraminosyl-(2->3)-beta-D-galactosyl-(1->3)-[N-acetyl-alpha-neuraminosyl-(2->6)]-N-acetyl-D-galactosamine
  65288, rxn55830; Rhea 65288, 65289, 65290, 65291
3 H2O + 2 ATP + H2CO3 + MEK => 4 Phosphate + 2 AMP + 4 H+ + 3-Oxopentanoate
  65292, rxn55831; dG'0 -22.8 +/- 0.6 kcal/mol (eQuilibrator); MetaCyc RXN-17566; Rhea 65292, 65293, 65294, 65295
H+ + (2R)-2-methylbutanoyl-CoA + oxidized [electron-transfer flavoprotein] <=> Reduced electron-transferring flavoprotein + ethylacryloyl-CoA
  65296, rxn55832; Rhea 65296, 65297, 65298, 65299; not balanced as written (CPDFORMERROR)
O2 + 2-Oxoglutarate + chrodrimanin C => H2O + CO2 + Succinate + verruculide A
  65300, rxn55833; Rhea 65300, 65301, 65302, 65303
O2 + 2-Oxoglutarate + verruculide A => CO2 + Succinate + chrodrimanin T
  65304, rxn55834; Rhea 65304, 65305, 65306, 65307
H+ + Malonyl-acyl-carrierprotein- + an ultra-long-chain di-unsaturated fatty acyl-[ACP] <=> CO2 + ACP + a 3-oxo-ultra-long-chain di-unsaturated fatty acyl-[ACP]
  65308, rxn55835; Rhea 65308, 65309, 65310, 65311; not balanced as written (CPDFORMERROR)
H+ + Malonyl-acyl-carrierprotein- + an ultra-long-chain mono-unsaturated fatty acyl-[ACP] <=> CO2 + ACP + a 3-oxo-ultra-long-chain mono-unsaturated fatty acyl-[ACP]
  65312, rxn55836; Rhea 65312, 65313, 65314, 65315; not balanced as written (CPDFORMERROR)
O2 + 2-Oxoglutarate + chrodrimanin H => H2O + CO2 + Succinate + chrodrimanin E
  65316, rxn55837; Rhea 65316, 65317, 65318, 65319
O2 + 2-Oxoglutarate + chrodrimanin E => CO2 + Succinate + chrodrimanin A
  65320, rxn55838; Rhea 65320, 65321, 65322, 65323
Acetyl-CoA + chrodrimanin A <=> CoA + chrodrimanin B
  65324, rxn55839; dG'0 1.7 +/- 0.6 kcal/mol (eQuilibrator); Rhea 65324, 65325, 65326, 65327
Sulfur-Acceptors + chrodrimanin F <=> 2 H+ + Donor-H2 + chrodrimanin H
  65328, rxn55840; Rhea 65328, 65329, 65330, 65331; not balanced as written (CI:2)
NADPH + O2 + H+ + verruculide A => H2O + NADP + chrodrimanin E
  65332, rxn55841; Rhea 65332, 65333, 65334, 65335
NADPH + O2 + H+ + chrodrimanin T => H2O + NADP + chrodrimanin A
  65336, rxn55842; Rhea 65336, 65337, 65338, 65339
Acetyl-CoA + L-threonyl-[protein] <=> CoA + O-acetyl-L-threonyl-[protein]
  65340, rxn55843; Rhea 65340, 65341, 65342, 65343; not balanced as written (CPDFORMERROR)
H+ + valproyl-CoA + oxidized [electron-transfer flavoprotein] <=> Reduced electron-transferring flavoprotein + (2E)-2-propylpent-2-enoyl-CoA
  65344, rxn55844; Rhea 65344, 65345, 65346, 65347; not balanced as written (CPDFORMERROR)
ATP + 1,2-dihexadecanoyl-sn-glycero-3-phospho-(1D-myo-inositol-4-phosphate) <=> ADP + H+ + 1,2-dihexadecanoyl-sn-glycero-3-phospho-(1D-myo-inositol-4,5-bisphosphate)
  65356, rxn55845; dG'0 -3.4 +/- 0.4 kcal/mol (eQuilibrator); Rhea 65356, 65357, 65358, 65359
H2O + a 5'-end (N(2),N(2),N(7)-trimethyl 5'-triphosphoguanosine)-purine ribonucleoside in mRNA <=> 2 H+ + N(2),N(2),N(7)-trimethyl-GDP + a 5'-end phospho (purine-ribonucleoside) in mRNA
  65360, rxn55846; Rhea 65360, 65361, 65362, 65363; not balanced as written (CPDFORMERROR)
H2O + a 5'-end (N(2),N(2),N(7)-trimethyl 5'-triphosphoguanosine)-guanosine in mRNA <=> 2 H+ + N(2),N(2),N(7)-trimethyl-GDP + a 5'-end phospho-guanosine in mRNA
  65364, rxn55847; Rhea 65364, 65365, 65366, 65367; not balanced as written (CPDFORMERROR)
H2O + a 5'-end (N(2),N(2),N(7)-trimethyl 5'-triphosphoguanosine)-adenosine in mRNA <=> 2 H+ + N(2),N(2),N(7)-trimethyl-GDP + a 5'-end phospho-adenosine in mRNA
  65368, rxn55848; Rhea 65368, 65369, 65370, 65371; not balanced as written (CPDFORMERROR)
CMP-N-acetylneuraminate + Galactosylgloboside <=> CMP + H+ + globoside MSGG
  65372, rxn55849; Rhea 65372, 65373, 65374, 65375; not balanced as written (CPDFORMERROR)
2 S-Adenosyl-L-methionine + a 5'-end (5'-triphosphoguanosine)-adenylyl-adenylyl-cytidylyl-adenosine in mRNA <=> 2 S-Adenosyl-homocysteine + H+ + a 5'-end (N(7)-methyl 5'-triphosphoguanosine)-(2'-O-methyladenylyl)-adenylyl-cytidylyl-adenosine in mRNA
  65376, rxn55850; Rhea 65376, 65377, 65378, 65379; not balanced as written (CPDFORMERROR)
S-Adenosyl-L-methionine + a 5'-end (5'-triphosphoguanosine)-adenylyl-adenylyl-cytidylyl-adenosine in mRNA <=> S-Adenosyl-homocysteine + H+ + a 5'-end (5'-triphosphoguanosine)-(2'-O-methyladenylyl)-adenylyl-cytidylyl-adenosine in mRNA
  65380, rxn55851; Rhea 65380, 65381, 65382, 65383; not balanced as written (CPDFORMERROR)
H2O + a 5'-end (N(2),N(2),N(7)-trimethyl 5'-triphosphoguanosine)-(ribonucleoside) in mRNA <=> 2 H+ + (N(2),N(2),N(7))-trimethyl-GMP + a 5'-end diphospho-ribonucleoside in mRNA
  65384, rxn55852; Rhea 65384, 65385, 65386, 65387; not balanced as written (CPDFORMERROR)
H2O + a 5'-end (N(7)-methyl 5'-triphosphoguanosine)-ribonucleoside in mRNA <=> 2 H+ + 7-Methylguanosine 5'-phosphate + a 5'-end diphospho-ribonucleoside in mRNA
  65388, rxn55853; Rhea 65388, 65389, 65390, 65391; not balanced as written (CPDFORMERROR)
2 NADPH + 4 H+ + Malonyl-CoA + L-Pipecolate => 2 H2O + 2 NADP + CoA + CO2 + 1-Indolizidinone
  65392, rxn55854; Rhea 65392, 65393, 65394, 65395
H2O + 8-oxo-dATP => PPi + H+ + 8-oxo-dAMP
  65396, rxn55855; dG'0 -9.5 +/- 1.6 kcal/mol (dGPredictor); Rhea 65396, 65397, 65398, 65399
Hexanoyl-CoA + n-Butanol <=> CoA + butyl hexanoate
  65404, rxn55856; Rhea 65404, 65405, 65406, 65407
CMP-N-acetylneuraminate + a neolactoside nLc4Cer <=> CMP + H+ + a neolactoside IV(3)-alpha-NeuAc-nLc4Cer
  65432, rxn55861; Rhea 65432, 65433, 65434, 65435
GDP + H+ + a 5'-end triphospho-adenylyl-adenylyl-cytidylyl-adenosine in mRNA <=> PPi + a 5'-end (5'-triphosphoguanosine)-adenylyl-adenylyl-cytidylyl-adenosine in mRNA
  65436, rxn55862; Rhea 65436, 65437, 65438, 65439; not balanced as written (CPDFORMERROR)
S-Adenosyl-L-methionine + a 5'-end (5'-triphosphoguanosine)-(2'-O-methyladenylyl)-adenylyl-cytidylyl-adenosine in mRNA <=> S-Adenosyl-homocysteine + a 5'-end (N(7)-methyl 5'-triphosphoguanosine)-(2'-O-methyladenylyl)-adenylyl-cytidylyl-adenosine in mRNA
  65440, rxn55863; Rhea 65440, 65441, 65442, 65443; not balanced as written (CPDFORMERROR)
Butyryl-CoA + hexanol <=> CoA + hexyl butanoate
  65444, rxn55864; dG'0 -1.3 +/- 0.6 kcal/mol (eQuilibrator); Rhea 65444, 65445, 65446, 65447
Butyryl-CoA + Ethanol <=> CoA + ethyl butanoate
  65448, rxn55865; dG'0 -1.5 +/- 0.7 kcal/mol (eQuilibrator); Rhea 65448, 65449, 65450, 65451
Ethanol + Hexanoyl-CoA <=> CoA + ethyl caproate
  65452, rxn55866; dG'0 -1.5 +/- 0.7 kcal/mol (eQuilibrator); MetaCyc RXN3O-9873; Rhea 65452, 65453, 65454, 65455
Acetyl-CoA + 2-methyl-n-butanol <=> CoA + 2-methyl-1-butanol acetate
  65456, rxn55867; dG'0 0.1 +/- 0.6 kcal/mol (eQuilibrator); Rhea 65456, 65457, 65458, 65459
Acetyl-CoA + hexanol <=> CoA + 1-hexyl acetate
  65460, rxn55868; dG'0 0.1 +/- 0.6 kcal/mol (eQuilibrator); Rhea 65460, 65461, 65462, 65463
Butyryl-CoA + 2-methyl-n-butanol <=> CoA + 2-methylbutyl butanoate
  65464, rxn55869; dG'0 -1.3 +/- 0.6 kcal/mol (eQuilibrator); Rhea 65464, 65465, 65466, 65467
Ethanol + 2-Methylbutyryl-CoA <=> CoA + ethyl 2-methylbutanoate
  65472, rxn55870; dG'0 -1.5 +/- 0.7 kcal/mol (eQuilibrator); Rhea 65472, 65473, 65474, 65475
Butyryl-CoA + Optal <=> CoA + propyl butanoate
  65476, rxn55871; Rhea 65476, 65477, 65478, 65479
2-Methylbutyryl-CoA + hexanol <=> CoA + hexyl 2-methylbutanoate
  65480, rxn55872; dG'0 -1.3 +/- 0.6 kcal/mol (eQuilibrator); Rhea 65480, 65481, 65482, 65483
Hexanoyl-CoA + hexanol <=> CoA + hexyl hexanoate
  65484, rxn55873; dG'0 -1.3 +/- 0.6 kcal/mol (eQuilibrator); Rhea 65484, 65485, 65486, 65487
3 ATP <=> 3 PPi + 2',3',3'-c-tri-AMP
  65488, rxn55874; Rhea 65488, 65489, 65490, 65491
S-Adenosyl-L-methionine + [mycofactocin precursor peptide]-C-terminal glycyl-L-valyl-L-tyrosine <=> CO2 + L-Methionine + 5'-Deoxyadenosine + [mycofactocin precursor peptide]-C-terminal glycyl-N-{[2-(4-hydroxyphenyl)ethenyl]-3-methylbutanamide}
  65492, rxn55875; Rhea 65492, 65493, 65494, 65495; not balanced as written (CPDFORMERROR)
NADPH + H+ + 3beta-Hydroxy-5beta-pregnane-20-one <=> NADP + 3beta,20alpha-dihydroxy-5beta-pregnane
  65496, rxn55876; dG'0 -6.4 +/- 0.3 kcal/mol (eQuilibrator); Rhea 65496, 65497, 65498, 65499
S-Adenosyl-L-methionine + Donor-H2 + [mycofactocin precursor peptide]-C-terminal glycyl-N-{[2-(4-hydroxyphenyl)ethenyl]-3-methylbutanamide} <=> L-Methionine + H+ + 5'-Deoxyadenosine + Sulfur-Acceptors + [mycofactocin precursor peptide]-C-terminal glycyl-N-{5-[(4-hydroxyphenyl)methyl]-4,4-dimethyl-2-oxopyrrolidin-3-yl}acetamide
  65500, rxn55877; Rhea 65500, 65501, 65502, 65503; not balanced as written (CPDFORMERROR)
H2O + [mycofactocin precursor peptide]-C-terminal glycyl-N-{5-[(4-hydroxyphenyl)methyl]-4,4-dimethyl-2-oxopyrrolidin-3-yl}acetamide <=> 3-amino-5-[(4-hydroxyphenyl)methyl]-4,4-dimethyl-2-pyrrolidin-2-one + [mycofactocin precursor peptide]-C-terminal glycine
  65504, rxn55878; Rhea 65504, 65505, 65506, 65507; not balanced as written (CPDFORMERROR)
H2O + O2 + 3-amino-5-[(4-hydroxyphenyl)methyl]-4,4-dimethyl-2-pyrrolidin-2-one => NH3 + H2O2 + pre-mycofactocin
  65508, rxn55879; MetaCyc RXN-21244; Rhea 65508, 65509, 65510, 65511
O2 + 3-amino-5-[(4-hydroxyphenyl)methyl]-4,4-dimethyl-2-pyrrolidin-2-one => H2O2 + H+ + 5-[(4-hydroxyphenyl)methyl]-3-imino-4,4-dimethylpyrrolidin-2-one
  65512, rxn55880; MetaCyc RXN-21242; Rhea 65512, 65513, 65514, 65515
NH3 + pre-mycofactocin => H2O + H+ + 5-[(4-hydroxyphenyl)methyl]-3-imino-4,4-dimethylpyrrolidin-2-one
  65516, rxn55881; MetaCyc RXN-21243; Rhea 65516, 65517, 65518, 65519
O2 + 2 H+ + Retinol + 2 Reduced adrenodoxin <=> H2O + 2 Oxidized adrenodoxin + all-trans-3-hydroxyretinol
  65520, rxn55882; Rhea 65520, 65521, 65522, 65523; not balanced as written (CPDFORMERROR)
O2 + 9-cis-Retinal + reduced [NADPH--hemoprotein reductase] <=> H2O + 2 H+ + 9-cis-Retinoic acid + oxidized [NADPH--hemoprotein reductase]
  65524, rxn55883; Rhea 65524, 65525, 65526, 65527; not balanced as written (CPDFORMERROR)
Octanoyl-CoA + hexanol <=> CoA + hexyl octanoate
  65528, rxn55884; dG'0 -1.3 +/- 0.6 kcal/mol (eQuilibrator); Rhea 65528, 65529, 65530, 65531
Hexanoyl-CoA + 2-methyl-n-butanol <=> CoA + 2-methylbutyl hexanoate
  65532, rxn55885; dG'0 -1.3 +/- 0.6 kcal/mol (eQuilibrator); Rhea 65532, 65533, 65534, 65535
S-Adenosyl-L-methionine + 1,3,7-Trimethyluric acid <=> S-Adenosyl-homocysteine + H+ + 1,3,7,9-tetramethylurate
  65536, rxn55886; Rhea 65536, 65537, 65538, 65539
H2O + ganglioside GM3 <=> N-acetyl-alpha-neuraminosyl-(2->3)-beta-D-galactosyl-(1->4)-D-glucose + an N-acyl-sphingoid base
  65540, rxn55887; Rhea 65540, 65541, 65542, 65543
H2O + ganglioside GM1 <=> beta-D-Gal-(1->3)-beta-D-GalNAc-(1->4)-[alpha-Neu5Ac-(2->3)]-beta-D-Gal-(1->4)-D-Glc + an N-acyl-sphingoid base
  65544, rxn55888; Rhea 65544, 65545, 65546, 65547
H2O + ganglioside Fuc-GM1 <=> alpha-Fuc-(1->2)-beta-Gal-(1->3)-beta-GalNAc-(1->4)-[alpha-Neu5Ac-(2->3)]-beta-Gal-(1->4)-Glc + an N-acyl-sphingoid base
  65548, rxn55889; Rhea 65548, 65549, 65550, 65551
H2O + beta-D-galactosyl-(1->4)-beta-D-glucosyl-(1<->1)-ceramide <=> LACT + an N-acyl-sphingoid base
  65552, rxn55890; Rhea 65552, 65553, 65554, 65555
H2O + Galactosylgloboside <=> beta-D-Gal-(1->3)-beta-D-GalNAc-(1->3)-alpha-D-Gal-(1->4)-beta-D-Gal-(1->4)-D-Glc + an N-acyl-sphingoid base
  65556, rxn55891; Rhea 65556, 65557, 65558, 65559; not balanced as written (CPDFORMERROR)
2-Oxoglutarate + L-Kynurenine => H2O + L-Glutamate + Kynurenate
  65560, rxn55892; MetaCyc RXN-21858; Rhea 65560, 65561, 65562, 65563
H2O + Oleoyl-CoA => Adenosine 3-5-bisphosphate + 2 H+ + S-(9Z-octadecenoyl)-4'-phosphopantetheine
  65564, rxn55893; dG'0 -10.6 +/- 0.7 kcal/mol (eQuilibrator); Rhea 65564, 65565, 65566, 65567
H2O + Arachidonyl-CoA => Adenosine 3-5-bisphosphate + 2 H+ + S-(5Z,8Z,11Z,14Z-eicosatetraenoyl)-4'-phosphopantetheine
  65568, rxn55894; dG'0 -10.6 +/- 0.7 kcal/mol (eQuilibrator); Rhea 65568, 65569, 65570, 65571
O2 + Deoxypodophyllotoxin + reduced [NADPH--hemoprotein reductase] <=> H2O + Formaldehyde + H+ + 4'-Demethyldeoxypodophyllotoxin + oxidized [NADPH--hemoprotein reductase]
  65572, rxn55895; Rhea 65572, 65573, 65574, 65575; not balanced as written (CPDFORMERROR)
UDPglucuronate + a 1D-myo-inositol-1-phospho-N-[(R)-2-hydroxy-very-long-chain fatty acyl]-(R)-4-hydroxysphingoid base <=> UDP + an alpha-D-glucuronosyl-(1<->6)-1D-myo-inositol-1-phospho-N-[(R)-2-hydroxy-very-long-chain fatty acyl]-(R)-4-hydroxysphingoid base
  65576, rxn55896; Rhea 65576, 65577, 65578, 65579
H2O + TTP => Phosphate + H+ + TDP
  65580, rxn55897; dG'0 -6.7 +/- 1.5 kcal/mol (dGPredictor); Rhea 65580, 65581, 65582, 65583
O2 + (-)-casbene + reduced [NADPH--hemoprotein reductase] <=> H2O + H+ + 8-hydroxycasbene + oxidized [NADPH--hemoprotein reductase]
  65584, rxn55898; Rhea 65584, 65585, 65586, 65587; not balanced as written (CPDFORMERROR)
O2 + (-)-casbene + reduced [NADPH--hemoprotein reductase] <=> H2O + H+ + 4-hydroxycasbene + oxidized [NADPH--hemoprotein reductase]
  65588, rxn55899; Rhea 65588, 65589, 65590, 65591; not balanced as written (CPDFORMERROR)
O2 + 8-hydroxycasbene + reduced [NADPH--hemoprotein reductase] <=> H2O + H+ + 4,8-dihydroxycasbene + oxidized [NADPH--hemoprotein reductase]
  65592, rxn55900; Rhea 65592, 65593, 65594, 65595; not balanced as written (CPDFORMERROR)
O2 + 4-hydroxycasbene + reduced [NADPH--hemoprotein reductase] <=> H2O + H+ + 4,8-dihydroxycasbene + oxidized [NADPH--hemoprotein reductase]
  65596, rxn55901; Rhea 65596, 65597, 65598, 65599; not balanced as written (CPDFORMERROR)
2 NAD + 4,5,8-trihydroxycasbene <=> 2 NADH + 2 H+ + jolkinol C
  65600, rxn55902; Rhea 65600, 65601, 65602, 65603
Icosanoyl-CoA + Phytosphingosine <=> CoA + H+ + N-eicosanoyl-(4R)-hydroxysphinganine
  65604, rxn55903; dG'0 -5.4 +/- 0.6 kcal/mol (eQuilibrator); Rhea 65604, 65605, 65606, 65607
Phytosphingosine + Behenoyl-CoA <=> CoA + H+ + N-docosanoyl-(4R)-hydroxysphinganine
  65608, rxn55904; dG'0 -5.4 +/- 0.6 kcal/mol (eQuilibrator); Rhea 65608, 65609, 65610, 65611
O2 + a C21-steroid + reduced [NADPH--hemoprotein reductase] <=> H2O + H+ + a 21-hydroxy-C21-steroid + oxidized [NADPH--hemoprotein reductase]
  65612, rxn55905; Rhea 65612, 65613, 65614, 65615; not balanced as written (CPDFORMERROR)
H2O + Cholestenone + Sulfur-Acceptors <=> 2 H+ + Donor-H2 + 25-hydroxycholest-4-en-3-one
  65616, rxn55906; Rhea 65616, 65617, 65618, 65619; not balanced as written (CI:2)
Palmitoyl-CoA + 4,8-sphingadienine <=> CoA + H+ + N-hexadecanoylsphinga-(4E,8E)-dienine
  65620, rxn55907; dG'0 -6.0 +/- 0.6 kcal/mol (eQuilibrator); Rhea 65620, 65621, 65622, 65623
Palmitoyl-CoA + sphinga-(4E,8Z)-dienine <=> CoA + H+ + N-hexadecanoylsphinga-(4E,8Z)-dienine
  65624, rxn55908; dG'0 -6.0 +/- 0.6 kcal/mol (eQuilibrator); Rhea 65624, 65625, 65626, 65627
Lignoceroyl-CoA + sphinga-(4E,8Z)-dienine <=> CoA + H+ + N-tetracosanoylsphinga-(4E,8Z)-dienine
  65628, rxn55909; dG'0 -6.7 +/- 0.5 kcal/mol (eQuilibrator); Rhea 65628, 65629, 65630, 65631
Lignoceroyl-CoA + Sphingoids <=> CoA + H+ + an N-tetracosanoyl-sphingoid base
  65632, rxn55910; Rhea 65632, 65633, 65634, 65635
Lignoceroyl-CoA + 4,8-sphingadienine <=> CoA + H+ + N-tetracosanoylsphinga-(4E,8E)-dienine
  65636, rxn55911; dG'0 -6.7 +/- 0.5 kcal/mol (eQuilibrator); Rhea 65636, 65637, 65638, 65639
Lignoceroyl-CoA + 4-hydroxy-cis-8-sphingenine <=> CoA + H+ + N-tetracosanoyl-(4R)-hydroxysphing-(8Z)-enine
  65640, rxn55912; dG'0 -5.4 +/- 0.6 kcal/mol (eQuilibrator); Rhea 65640, 65641, 65642, 65643
Lignoceroyl-CoA + 4-hydroxy-trans-8-sphingenine <=> CoA + H+ + N-tetracosanoyl-(4R)-hydroxysphing-(8E)-enine
  65644, rxn55913; dG'0 -5.4 +/- 0.6 kcal/mol (eQuilibrator); Rhea 65644, 65645, 65646, 65647
a (9Z,12Z)-octadecadienoyl-containing triacyl-sn-glycerol + N-(28-hydroxyoctacosanoyl)-sphing-4-enine <=> Diacylglycerides + N-(28-(9Z,12Z-octadecadienoyloxy)-octacosanoyl)-sphing-4-enine
  65648, rxn55914; Rhea 65648, 65649, 65650, 65651; not balanced as written (MI:C:15/H:30/O:-2)
a (9Z,12Z)-octadecadienoyl-containing triacyl-sn-glycerol + N-(32-hydroxydotriacontanoyl)-sphing-4-enine <=> Diacylglycerides + N-(32-(9Z,12Z-octadecadienoyloxy)-dotricontanoyl)-sphing-4-enine
  65652, rxn55915; Rhea 65652, 65653, 65654, 65655; not balanced as written (MI:C:15/H:30/O:-2)
H2O + cholest-dien-3-one + Sulfur-Acceptors <=> 2 H+ + Donor-H2 + 25-hydroxycholest-1,4-dien-3-one
  65656, rxn55916; Rhea 65656, 65657, 65658, 65659; not balanced as written (CI:2)
H2O + Vitamin D3 + Sulfur-Acceptors <=> 2 H+ + Calcidiol + Donor-H2
  65660, rxn55917; Rhea 65660, 65661, 65662, 65663; not balanced as written (CI:2)
a (9Z,12Z)-octadecadienoyl-containing triacyl-sn-glycerol + N-(32-hydroxydotriacontenoyl)-sphing-4-enine <=> Diacylglycerides + an N-(32-(9Z,12Z-octadecadienoyloxy)-dotriacontenoyl)-sphing-4-enine
  65668, rxn55919; Rhea 65668, 65669, 65670, 65671; not balanced as written (MI:C:14/H:28/O:-2)
a (9Z,12Z)-octadecadienoyl-containing triacyl-sn-glycerol + an N-(34-hydroxytetratriacontenoyl)-sphing-4-enine <=> Diacylglycerides + an N-(34-(9Z,12Z-octadecadienoyloxy)-tetratriacontenoyl)-sphing-4-enine
  65672, rxn55920; Rhea 65672, 65673, 65674, 65675; not balanced as written (MI:C:14/H:28/O:-2)
a (9Z,12Z)-octadecadienoyl-containing triacyl-sn-glycerol + an N-(34-hydroxytetratriacontadienoyl)-sphing-4-enine <=> Diacylglycerides + an N-(34-(9Z,12Z-octadecadienoyloxy)-tetratriacontadienoyl)-sphing-4-enine
  65676, rxn55921; Rhea 65676, 65677, 65678, 65679; not balanced as written (MI:C:14/H:28/O:-2)
a (9Z,12Z)-octadecadienoyl-containing triacyl-sn-glycerol + an N-(36-hydroxyhexatriacontenoyl)-sphing-4-enine <=> Diacylglycerides + an N-(36-(9Z,12Z-octadecadienoyloxy)-hexatriacontenoyl)-sphing-4-enine
  65680, rxn55922; Rhea 65680, 65681, 65682, 65683; not balanced as written (MI:C:14/H:28/O:-2)
a (9Z,12Z)-octadecadienoyl-containing triacyl-sn-glycerol + an N-(36-hydroxyhexatriacontadienoyl)-sphing-4-enine <=> Diacylglycerides + an N-(36-(9Z,12Z-octadecadienoyloxy)-hexatriacontadienoyl)-sphing-4-enine
  65684, rxn55923; Rhea 65684, 65685, 65686, 65687; not balanced as written (MI:C:14/H:28/O:-2)
a (9Z,12Z)-octadecadienoyl-containing triacyl-sn-glycerol + an N-(38-hydroxyoctatriacontenoyl)-sphing-4-enine <=> Diacylglycerides + an N-(38-(9Z,12Z-octadecadienoyloxy)-octatriacontenoyl)-sphing-4-enine
  65688, rxn55924; Rhea 65688, 65689, 65690, 65691; not balanced as written (MI:C:14/H:28/O:-2)
a (9Z,12Z)-octadecadienoyl-containing triacyl-sn-glycerol + an N-(omega-hydroxy-ultra-long chain fatty acyl)-sphing-4-enine <=> Diacylglycerides + an N-(omega-(9Z,12Z-octadecadienoyloxy)-ultra-long chain fatty acyl)-sphing-4-enine
  65692, rxn55925; Rhea 65692, 65693, 65694, 65695; not balanced as written (MI:C:15/H:30/O:-2)
N-(30-hydroxytriacontanoyl)-sphing-4-enine + a (9Z,12Z)-octadecadienoyl-containing triacyl-sn-glycerol <=> N-(30-(9Z,12Z-octadecadienoyloxy)-tricontanoyl)-sphing-4-enine + Diacylglycerides
  65696, rxn55926; Rhea 65696, 65697, 65698, 65699; not balanced as written (MI:C:15/H:30/O:-2)
O2 + Chenodiol + reduced [NADPH--hemoprotein reductase] <=> H2O + H+ + Cholate + oxidized [NADPH--hemoprotein reductase]
  65700, rxn55927; Rhea 65700, 65701, 65702, 65703; not balanced as written (CPDFORMERROR)
CDPtyvelose + D-Mannosyl-L-rhamnosyl-D-galactose-1-diphospholipid <=> H+ + CDP + alpha-D-Tyv-(1->3)-alpha-D-Man-(1->4)-alpha-L-Rha-(1->3)-alpha-D-Gal-di-trans,octa-cis-undecaprenyl diphosphate
  65704, rxn55928; MetaCyc RXN-21851; Rhea 65704, 65705, 65706, 65707
O2 + 2-Oxoglutarate + Primary-Alkyl-Sulfate-Esters <=> CO2 + Succinate + Sulfate + H+ + an_aldehyde
  65716, rxn55929; Rhea 65716, 65717, 65718, 65719
O2 + 2-Oxoglutarate + butyl sulfate => CO2 + Succinate + Sulfate + H+ + Butanal
  65720, rxn55930; MetaCyc RXN-20180; Rhea 65720, 65721, 65722, 65723
O2 + 2-Oxoglutarate + pentyl sulfate => CO2 + Succinate + Sulfate + H+ + pentanal
  65724, rxn55931; MetaCyc RXN-20182; Rhea 65724, 65725, 65726, 65727
O2 + 2-Oxoglutarate + hexyl sulfate => CO2 + Succinate + Sulfate + H+ + hexanal
  65728, rxn55932; MetaCyc RXN-20183; Rhea 65728, 65729, 65730, 65731
O2 + 2-Oxoglutarate + heptyl sulfate => CO2 + Succinate + Sulfate + H+ + Heptanal
  65732, rxn55933; MetaCyc RXN-20184; Rhea 65732, 65733, 65734, 65735
O2 + 2-Oxoglutarate + octyl sulfate => CO2 + Succinate + Sulfate + H+ + 1-Octanal
  65736, rxn55934; MetaCyc RXN-20185; Rhea 65736, 65737, 65738, 65739
O2 + 2-Oxoglutarate + nonyl sufate => CO2 + Succinate + Sulfate + H+ + nonanal
  65740, rxn55935; MetaCyc RXN-20186; Rhea 65740, 65741, 65742, 65743
O2 + 2-Oxoglutarate + decyl sulfate => CO2 + Succinate + Sulfate + H+ + Decanal
  65744, rxn55936; MetaCyc RXN-20187; Rhea 65744, 65745, 65746, 65747
O2 + 2-Oxoglutarate + dodecyl sulfate => CO2 + Succinate + Sulfate + H+ + Dodecanal
  65748, rxn55937; MetaCyc RXN-20188; Rhea 65748, 65749, 65750, 65751
O2 + L-Glutamate + 2-Oxoglutarate => CO2 + Succinate + 3-Hydroxy-L-glutamate
  65752, rxn55938; MetaCyc RXN-21520; Rhea 65752, 65753, 65754, 65755
4 H2O + 2 Fe+3 + N(6)-(pyridoxal phosphate)-L-lysyl-[4-amino-5-hydroxymethyl-2-methylpyrimidine phosphate synthase] + L-histidyl-[4-amino-5-hydroxymethyl-2-methylpyrimidine phosphate synthase] <=> 2 H+ + 3-Oxopropanoate + 4-Amino-5-phosphomethyl-2-methylpyrimidine + 2 Fe+2 + L-lysyl-[4-amino-5-hydroxymethyl-2-methylpyrimidine phosphate synthase] + (2S)-2-amino-5-hydroxy-4-oxopentanoyl-[4-amino-5-hydroxymethyl-2-methylpyrimidine phosphate synthase]
  65756, rxn55939; Rhea 65756, 65757, 65758, 65759; not balanced as written (CPDFORMERROR)
O2 + a C21-steroid + reduced [NADPH--hemoprotein reductase] <=> H2O + H+ + a 17alpha-hydroxy-C21-steroid + oxidized [NADPH--hemoprotein reductase]
  65760, rxn55940; Rhea 65760, 65761, 65762, 65763; not balanced as written (CPDFORMERROR)
H2O + a 3'-end 2'-deoxyribonucleotide-(2,3-dehydro-2,3-deoxyribose 5'-phosphate)-DNA <=> H+ + (2E,4S)-4,5-dihydroxypent-2-enal + a 3'end (2'-deoxyribonucleotide 3'-phosphate)-DNA
  65764, rxn55941; Rhea 65764, 65765, 65766, 65767; not balanced as written (CPDFORMERROR)
O2 + 2 H+ + a 1,1-dimethyl-3-phenylurea + 2 reduced [2Fe-2S]-[ferredoxin] <=> H2O + Formaldehyde + a 1-methyl-3-phenylurea + 2 oxidized [2Fe-2S]-[ferredoxin]
  65768, rxn55942; Rhea 65768, 65769, 65770, 65771; not balanced as written (CPDFORMERROR)
O2 + 2 H+ + Isoproturon + 2 reduced [2Fe-2S]-[ferredoxin] <=> H2O + Formaldehyde + 1-methyl-3-[4-(propan-2-yl)phenyl]urea + 2 oxidized [2Fe-2S]-[ferredoxin]
  65772, rxn55943; Rhea 65772, 65773, 65774, 65775; not balanced as written (CPDFORMERROR)
O2 + 2 H+ + Chlorotoluron + 2 reduced [2Fe-2S]-[ferredoxin] <=> H2O + Formaldehyde + 3-(3-chloro-4-methylphenyl)-1-methylurea + 2 oxidized [2Fe-2S]-[ferredoxin]
  65776, rxn55944; Rhea 65776, 65777, 65778, 65779; not balanced as written (CPDFORMERROR)
O2 + 2 H+ + Dosanex + 2 reduced [2Fe-2S]-[ferredoxin] <=> H2O + Formaldehyde + 3-(3-chloro-4-methoxylphenyl)-1-methylurea + 2 oxidized [2Fe-2S]-[ferredoxin]
  65780, rxn55945; Rhea 65780, 65781, 65782, 65783; not balanced as written (CPDFORMERROR)
O2 + 2 H+ + Monuron + 2 reduced [2Fe-2S]-[ferredoxin] <=> H2O + Formaldehyde + 3-(4-chlorophenyl)-1-methylurea + 2 oxidized [2Fe-2S]-[ferredoxin]
  65784, rxn55946; Rhea 65784, 65785, 65786, 65787; not balanced as written (CPDFORMERROR)
O2 + 2 H+ + Diuron + 2 reduced [2Fe-2S]-[ferredoxin] <=> H2O + Formaldehyde + 3-(3,4-dichlorophenyl)-1-methylurea + 2 oxidized [2Fe-2S]-[ferredoxin]
  65788, rxn55947; Rhea 65788, 65789, 65790, 65791; not balanced as written (CPDFORMERROR)
O2 + 2 H+ + Fluometuron + 2 reduced [2Fe-2S]-[ferredoxin] <=> H2O + Formaldehyde + 3-[3-(trifluoromethyl)phenyl]-1-methylurea + 2 oxidized [2Fe-2S]-[ferredoxin]
  65792, rxn55948; Rhea 65792, 65793, 65794, 65795; not balanced as written (CPDFORMERROR)
O2 + 2 H+ + Fenuron + 2 reduced [2Fe-2S]-[ferredoxin] <=> H2O + Formaldehyde + 1-methyl-3-phenylurea + 2 oxidized [2Fe-2S]-[ferredoxin]
  65796, rxn55949; Rhea 65796, 65797, 65798, 65799; not balanced as written (CPDFORMERROR)
H2O + a 3'-end 2'-deoxyribonucleotide-3'-(L-tyrosyl phosphate)-DNA <=> H+ + L-Tyrosine + a 3'end (2'-deoxyribonucleotide 3'-phosphate)-DNA
  65800, rxn55950; Rhea 65800, 65801, 65802, 65803; not balanced as written (CPDFORMERROR)
H2O + a 5'-end L-tyrosylphosphate-2'-deoxynucleoside-DNA <=> H+ + L-Tyrosine + a 5'-end 5'-monophospho-2'-deoxyribonucleoside-DNA
  65804, rxn55951; Rhea 65804, 65805, 65806, 65807; not balanced as written (CPDFORMERROR)
2 O2 + 4 H+ + Decanoyl-ACP + 4 reduced [2Fe-2S]-[ferredoxin] <=> 4 H2O + 4 oxidized [2Fe-2S]-[ferredoxin] + dec-9-ynoyl-[ACP]
  65808, rxn55952; Rhea 65808, 65809, 65810, 65811; not balanced as written (CPDFORMERROR)
O2 + ms2i6A + Donor-H2 <=> H2O + Sulfur-Acceptors + N(6)-[(2E)-4-hydroxy-3-methylbut-2-en-1-yl]-2-(methylsulfanyl)adenosine(37) in tRNA
  65812, rxn55953; Rhea 65812, 65813, 65814, 65815; not balanced as written (CPDFORMERROR)
H2O + ATP + Donor-H2 + 2 Co(II)-[methylamine-specific corrinoid protein] <=> ADP + Phosphate + 3 H+ + Sulfur-Acceptors + 2 Co(I)-[methylamine-specific corrinoid protein]
  65816, rxn55954; Rhea 65816, 65817, 65818, 65819; not balanced as written (CPDFORMERROR)
O2 + 2 H+ + Decanoyl-ACP + 2 reduced [2Fe-2S]-[ferredoxin] <=> 2 H2O + 2 oxidized [2Fe-2S]-[ferredoxin] + dec-9-enoyl-[ACP]
  65820, rxn55955; Rhea 65820, 65821, 65822, 65823; not balanced as written (CPDFORMERROR)
O2 + 2 H+ + 2 reduced [2Fe-2S]-[ferredoxin] + dec-9-enoyl-[ACP] <=> 2 H2O + 2 oxidized [2Fe-2S]-[ferredoxin] + dec-9-ynoyl-[ACP]
  65824, rxn55956; Rhea 65824, 65825, 65826, 65827; not balanced as written (CPDFORMERROR)
H2O + Neryl diphosphate => PPi + Nerol
  65828, rxn55957; MetaCyc RXN-21729; Rhea 65828, 65829, 65830, 65831
H2O + ATP + Donor-H2 + 2 Co(II)-[dimethylamine-specific corrinoid protein] <=> ADP + Phosphate + 3 H+ + Sulfur-Acceptors + 2 Co(I)-[dimethylamine-specific corrinoid protein]
  65832, rxn55958; Rhea 65832, 65833, 65834, 65835; not balanced as written (CPDFORMERROR)
H2O + ATP + Donor-H2 + 2 Co(II)-[trimethylamine-specific corrinoid protein] <=> ADP + Phosphate + 3 H+ + Sulfur-Acceptors + 2 Co(I)-[trimethylamine-specific corrinoid protein]
  65836, rxn55959; Rhea 65836, 65837, 65838, 65839; not balanced as written (CPDFORMERROR)
H2O + 3-Oxo-Delta-1-Steroids + Sulfur-Acceptors <=> 3 H+ + Donor-H2 + a steroid 1,3-dione
  65848, rxn55962; Rhea 65848, 65849, 65850, 65851; not balanced as written (CI:2)
H2O + 3-Oxo-Delta-1-Steroids <=> a 1-hydroxy-3-oxo steroid
  65852, rxn55963; MetaCyc RXN-21498; Rhea 65852, 65853, 65854, 65855
Sulfur-Acceptors + a 1-hydroxy-3-oxo steroid <=> 3 H+ + Donor-H2 + a steroid 1,3-dione
  65856, rxn55964; Rhea 65856, 65857, 65858, 65859; not balanced as written (CI:2)
H2O + 17beta-Hydroxy-5alpha-androst-1-en-3-one + Sulfur-Acceptors <=> 3 H+ + Donor-H2 + 17beta-hydroxyandrostan-1,3-dione
  65860, rxn55965; Rhea 65860, 65861, 65862, 65863; not balanced as written (CI:2)
H2O + Sulfur-Acceptors + 5alpha-androst-1-ene-3,17-dione <=> 3 H+ + Donor-H2 + 5alpha-androstan-1,3,17-trione
  65864, rxn55966; Rhea 65864, 65865, 65866, 65867; not balanced as written (CI:2)
1,17beta-dihydroxyandrostan-3-one => H2O + 17beta-Hydroxy-5alpha-androst-1-en-3-one
  65868, rxn55967; MetaCyc RXN-21486; Rhea 65868, 65869, 65870, 65871
Sulfur-Acceptors + 1,17beta-dihydroxyandrostan-3-one <=> 3 H+ + Donor-H2 + 17beta-hydroxyandrostan-1,3-dione
  65872, rxn55968; Rhea 65872, 65873, 65874, 65875; not balanced as written (CI:2)
1-hydroxy-5alpha-androstan-3,17-dione => H2O + 5alpha-androst-1-ene-3,17-dione
  65876, rxn55969; MetaCyc RXN-21464; Rhea 65876, 65877, 65878, 65879
Sulfur-Acceptors + 1-hydroxy-5alpha-androstan-3,17-dione <=> 3 H+ + Donor-H2 + 5alpha-androstan-1,3,17-trione
  65880, rxn55970; Rhea 65880, 65881, 65882, 65883; not balanced as written (CI:2)
2-Oxoglutarate + 3-Hydroxykynurenine => H2O + L-Glutamate + Xanthurenate
  65884, rxn55971; MetaCyc RXN-21859; Rhea 65884, 65885, 65886, 65887
Glyoxalate + L-Kynurenine => H2O + Glycine + Kynurenate
  65896, rxn55972; MetaCyc RXN-21998; Rhea 65896, 65897, 65898, 65899
Glyoxalate + 3-Hydroxykynurenine => H2O + Glycine + Xanthurenate
  65900, rxn55973; MetaCyc RXN-21999; Rhea 65900, 65901, 65902, 65903
Glyoxalate + 3-Hydroxykynurenine <=> Glycine + 4-(2-Amino-3-hydroxyphenyl)-2,4-dioxobutanoate
  65904, rxn55974; dG'0 -3.5 +/- 0.6 kcal/mol (eQuilibrator); MetaCyc RXN-22000; Rhea 65904, 65905, 65906, 65907
Pyruvate + 3-Hydroxykynurenine => H2O + L-Alanine + Xanthurenate
  65908, rxn55975; Rhea 65908, 65909, 65910, 65911
Pyruvate + 3-Hydroxykynurenine <=> L-Alanine + 4-(2-Amino-3-hydroxyphenyl)-2,4-dioxobutanoate
  65912, rxn55976; dG'0 -1.7 +/- 0.5 kcal/mol (eQuilibrator); Rhea 65912, 65913, 65914, 65915
Pyruvate + L-Kynurenine => H2O + L-Alanine + Kynurenate
  65916, rxn55977; Rhea 65916, 65917, 65918, 65919
Pyruvate + L-Kynurenine <=> L-Alanine + 4-(2-Aminophenyl)-2,4-dioxobutanoate
  65920, rxn55978; dG'0 -1.7 +/- 0.5 kcal/mol (eQuilibrator); Rhea 65920, 65921, 65922, 65923
S-Adenosyl-L-methionine + 2-heptyl-1-hydroxy-4(1H)-quinolinone <=> S-Adenosyl-homocysteine + H+ + 2-heptyl-1-methoxy-4(1H)-quinolinone
  65924, rxn55979; MetaCyc RXN-22019; Rhea 65924, 65925, 65926, 65927
S-Adenosyl-L-methionine + 3-bromo-2-heptyl-1-hydroxy-4(1H)-quinolinone <=> S-Adenosyl-homocysteine + H+ + 3-bromo-2-heptyl-1-methoxy-4(1H)-quinolinone
  65928, rxn55980; Rhea 65928, 65929, 65930, 65931
S-Adenosyl-L-methionine + 3-methyl-1-oxo-2-[3-oxo-3-(pyrrolidin-1-yl)propyl]-1,5-dihydrobenzo[4,5]imidazo[1,2-a]pyridine-4-carbonitrile <=> S-Adenosyl-homocysteine + H+ + 3,5-dimethyl-1-oxo-2-[3-oxo-3-(pyrrolidin-1-yl)propyl]-1,5-dihydrobenzo[4,5]imidazo[1,2-a]pyridine-4-carbonitrile
  65932, rxn55981; MetaCyc RXN-22020; Rhea 65932, 65933, 65934, 65935
beta-D-Mannose <=> beta-D-Glucose
  65936, rxn55982; dG'0 -0.5 +/- 0.0 kcal/mol (openTECR); MetaCyc RXN-21855; Rhea 65936, 65937, 65938, 65939
S-Adenosyl-L-methionine + CTP + H+ + Donor-H2 <=> H2O + L-Methionine + 5'-Deoxyadenosine + Sulfur-Acceptors + 3'-deoxy-3',4'-didehydro-CTP
  65944, rxn55983; Rhea 65944, 65945, 65946, 65947; not balanced as written (CI:-2)
O2 + NH3 + Acetyl-CoA + Donor-H2 + a 2'-deoxyadenosine in DNA <=> 2 H2O + CoA + H+ + Sulfur-Acceptors + a N(6)-methylcarbamoyl-2'-deoxyadenosine in DNA
  65948, rxn55984; Rhea 65948, 65949, 65950, 65951; not balanced as written (CPDFORMERROR)
NADH + H+ + 2 a_quinone <=> NAD + 2 a 1,4-benzosemiquinone
  65952, rxn55985; Rhea 65952, 65953, 65954, 65955
Provitamin D3 + Sulfur-Acceptors <=> Previtamin D(3)
  65976, rxn55990; Rhea 65976, 65977, 65978, 65979; not balanced as written (MI:R:-1)
Previtamin D(3) + Sulfur-Acceptors <=> tachysterol 3
  65980, rxn55991; Rhea 65980, 65981, 65982, 65983; not balanced as written (MI:R:-1)
Previtamin D(3) + Sulfur-Acceptors <=> lumisterol 3
  65984, rxn55992; Rhea 65984, 65985, 65986, 65987; not balanced as written (MI:R:-1)
Vitamin D3 => Previtamin D(3)
  65988, rxn55993; dG'0 -4.2 +/- 0.6 kcal/mol (eQuilibrator); Rhea 65988, 65989, 65990, 65991
H+ + BET + Co(I)-[glycine betaine-specific corrinoid protein] <=> Dimethylglycine + methyl-Co(III)-[glycine betaine-specific corrinoid protein]
  65996, rxn55994; Rhea 65996, 65997, 65998, 65999; not balanced as written (CPDFORMERROR)
Tetrahydrofolate + methyl-Co(III)-[glycine betaine-specific corrinoid protein] <=> H+ + 5-Methyltetrahydrofolate + Co(I)-[glycine betaine-specific corrinoid protein]
  66000, rxn55995; Rhea 66000, 66001, 66002, 66003; not balanced as written (CPDFORMERROR)
CoM + methyl-Co(III)-[glycine betaine-specific corrinoid protein] <=> H+ + Methyl CoM + Co(I)-[glycine betaine-specific corrinoid protein]
  66004, rxn55996; Rhea 66004, 66005, 66006, 66007; not balanced as written (CPDFORMERROR)
H2O2 + (5R)-5-hydroxy-L-lysyl-[collagen] + L-methionyl-[collagen] <=> 2 H2O + H+ + [collagen]-(5R)-5-hydroxy-L-lysyl-N-S-L-methionyl-[collagen]
  66008, rxn55997; Rhea 66008, 66009, 66010, 66011; not balanced as written (CPDFORMERROR)